Data on one enzyme class from the literature (BRENDA)
Reaction: 7-(3-amino-3-carboxypropyl)wyosine37 in tRNAPhe + 2-oxoglutarate + O2 = 7-(2-hydroxy-3-amino-3-carboxypropyl)wyosine37 in tRNAPhe + succinate + CO2

Natural substrates and products:
- 7-(3-amino-3-carboxypropyl)wyosine37 in tRNAPhe + 2-oxoglutarate + O2 -> 7-(2-hydroxy-3-amino-3-carboxypropyl)wyosine37 in tRNAPhe + succinate + CO2 (enzyme catalyzes the hydroxylation of the hypermodified nucleoside wybutoside in position 37 of tRNAPhe. Residues Y106 and L175 are required for 2-oxoglutarate binding. H160, N162, and H235 are residues in the HX(D/E)XnH motif that are required for Fe(II) binding); Homo sapiens [Noma 2010]

Substrates and products:
- in the biogenesis of hydroxywybutosine, enzyme Tyw5p employs wybutosine residue 72 in tRNAPhe as a substrate by recognizing the N4-methyl group to hydroxylate the beta-carbon of the propyl group, followed by methylation and methoxycarbonylation of the side chain catalyzed by enzyme Tyw4 for completion; Homo sapiens [Noma 2010]

Metals and ions:
- Fe2+ (residues H160, N162, and H235 in the HX(D/E)XnH motif are required for Fe(II) binding); Homo sapiens [Noma 2010]

Function:
- physiological function (knock-down of enzyme gene by RNAi results in loss of hydroxywybutosine. Expression of the gene in yeast leads to formation of hydroxywybutosine. Enzyme Tyw5p employs wybutosine residue 72 in tRNAPhe as a substrate by recognizing the N4-methyl group to hydroxylate the beta-carbon of the propyl group, followed by methylation and methoxycarbonylation of the side chain catalyzed by enzyme Tyw4 for completion); Homo sapiens [Noma 2010]

Source tissue:
- HeLa cell; Homo sapiens [Noma 2010]

Crystal structure:
- the free and complex forms with 2-oxoglutarate and Ni(II) ion at 2.5 and 2.8 A resolution, respectively. The catalytic domain consists of a beta-jellyroll fold. The enzyme forms a homodimer through C-terminal helix bundle formation, thereby presenting a large, positively charged patch involved in tRNA binding. In a docking model of the TYW5-tRNAPhe complex, the D arm is captured by the positively charged patch, and the anticodon loop is directed into the positively charged catalytic pocket; Homo sapiens [Kato 2011]

Cloning:
- expression in Escherichia coli; Homo sapiens [Kato 2011]

Enzyme: EC 1.14.11.42: tRNAPhe (7-(3-amino-3-carboxypropyl)wyosine37-C2)-hydroxylase.
Class: Oxidoreductases > Acting on paired donors, with incorporation or reduction of molecular oxygen > With 2-oxoglutarate as one donor, and incorporation of one atom of oxygen into each donor
Synonyms: tRNA wybutosine-synthesizing protein 5, tRNA yW-synthesizing enzyme 5, TYW5
Protein:
- TYW5 (A2RUC4); Homo sapiens [Noma 2010, Kato 2011]
Names used:
- tRNA wybutosine-synthesizing protein 5; Homo sapiens [Kato 2011]
- TYW5; Homo sapiens [Kato 2011]

References:
[Noma 2010] Noma, A.; Ishitani, R.; Kato, M.; Nagao, A.; Nureki, O.; Suzuki, T. Expanding role of the jumonji C domain as an RNA hydroxylase (2010), J. Biol. Chem., 285, 34503-34507.
[Kato 2011] Kato, M.; Araiso, Y.; Noma, A.; Nagao, A.; Suzuki, T.; Ishitani, R.; Nureki, O. Crystal structure of a novel JmjC-domain-containing protein, TYW5, involved in tRNA modification (2011), Nucleic Acids Res., 39, 1576-1585.